Organism: Homo sapiens

Regulation collected from pathway and interaction resources:
HIF1A (Hypoxia-inducible factor 1-alpha) regulates transcription of [this gene product] [HTRIdb; PMID 19828020]
ZNF263 (Zinc finger protein 263) regulates transcription of [this gene product] [PAZAR, ReMap, DoRothEA confidence B; PMID 19887448]

Intercellular roles and location: intracellular, transmembrane, transmembrane predicted

Target: PNPLA7
Identifier: Q6ZV29
Protein name: Patatin-like phospholipase domain-containing protein 7